efavirenz
Macaca fascicularis, Comparative Toxicogenomics Database, MeSH C098320

Interactions in context:
- CYP2C9 protein polymorphism results in decreased hydroxylation of efavirenz (PMID 30412386)
